Organism: Arabidopsis thaliana
Source: AraCyc PMN 17

Steps:
1. 2 L-arginine + 3 NADPH + H+ + 4 dioxygen => 2 L-citrulline + 2 nitric oxide + 3 NADP+ + 4 H2O (EC 1.14.13.39)
   enzyme: NO-associated protein 1, chloroplastic/mitochondrial, encoded by AT3G47450; evidence: PMID 14526079, 17030145, 18801746. Note: This protein was originally believed to function as a nitric oxide synthase (AtNOS1) [PMID 14526079]. However, later work has shown that this enzyme functions as a GTPase [PMID 18801746]. Further investigation will be required to understand NO biosynthesis in Arabidopsis. NO deficient plants show inhibited plant growth, less fertility, abnormal stomatal movement and changed hormone signaling indicating the vital role of this enzyme [PMID 14526079]. However, other groups could not find NOS activity in Arabidopsis suggesting that further research is needed [PMID 17030145].
   follows step 3
2. L-aspartate + L-citrulline + ATP => H+ + L-arginino-succinate + pyrophosphate + AMP (EC 6.3.4.5)
   enzyme: argininosuccinate synthase, encoded by AT4G24830
3. L-arginino-succinate <=> L-arginine + fumarate (EC 4.3.2.1)
   enzyme: argininosuccinate lyase, encoded by AT5G10920
   enzyme: argininosuccinate lyase, gene not recorded; inhibited by L-arginino-succinate; evidence: PMID 17651442. Note: The enzymatic activity reversibly converting argininosuccinate to arginine and fumarate, i.e. argininosuccinate lyase (EC 4.3.2.1) has been identified and partially purified from leaves of Arabidopsis thaliana. It has been established that the enzyme is dependent on fumarate and that the forward reaction is favored forming arginine and fumarate [PMID 17651442].

Genes (5): NOA1, AT4G24830, AT5G10920, AT4G10620, BPG2

The pathway described above is: nitric oxide biosynthesis II (mammals)

Identifier: PWY-4983
Pathway class: Nitric Oxide Biosynthesis
Part of: superpathway of L-citrulline metabolism
Linked pathways: L-arginine -> L-arginine biosynthesis II (acetyl cycle) -> urea cycle
References: PMID 17513437, 11286923, 15231269, 14526079, 17030145, 17651442, 2236071, 1731766, 8545001, 9098009, 9575812, 7507106, 7511585, 7628352, 11072090

Summary:
Supporting evidence for this pathway in Arabidopsis thaliana col: Enzyme(s) that catalyzes one or more of the key reactions in this pathway were predicted in Arabidopsis thaliana col. Summary from MetaCyc: Nitric oxide (NO) plays an important role in cell signaling in the nervous system, and is implicated in synaptic plasticity. It also participates in the immunologic response to infection. In the vasculature NO relaxes smooth muscle and inhibits platelet and leukocyte adhesion. NO is synthesized from arginine by nitric oxide synthase (NOS), generating L-citrulline as a by-product. NO production is absolutely dependent on arginine availability. Arginine can be provided either by exogenous sources (via blood circulation) or by the citrulline-NO cycle. In this cycle, arginine is used by NOS forming NO and citrulline, and then regenerated from citrulline by the combined action of the enzymes argininosuccinate synthase and argininosuccinate lyase. The citrulline-NO cycle functions in many different types of cells. It has been demonstrated in endothelial cells [PMID 2236071], macrophages [PMID 1731766], and the peripheral nervous system, including canine enteric neurons [PMID 8545001], opossum internal anal sphincter [PMID 9098009] and canine esophageal sphincter [PMID 9575812]. The different enzymes of this cycle are coregulated. Coregulation of iNOS and argininosuccinate synthase has been shown in activated murine macrophage-like cells [PMID 7507106], in vascular smooth muscle cells [PMID 7511585], in in vivo-activated rat and mouse macrophages [PMID 8576237, 10409134], and in rodent and human pancreatic β-cells [PMID 7628352]. In addition, a coinduction of iNOS, argininosuccinate synthase and argininosuccinate lyase has been demonstrated PC12 cells [PMID 11072090].
